EC 1.12.1.2: hydrogen dehydrogenase (BRENDA) (part 1 of 4)
Synonyms: bidirectional hydrogenase, bidirectional Ni-Fe hydrogenase, bidirectional NiFe-hydrogenase, bidirectional [NiFe] hydrogenase, dehydrogenase, hydrogen, FeHyd, H2:NAD+ oxidoreductase, H2ase, Hox, Hox hydrogenase, Hox type hydrogenase, HoxE, HoxEFUYH, HoxF, HoxFUYHI2, HoxH, HoxS, HoxU, HoxY, hydrogen-evolving enzyme, hydrogenase, Hyn, iron-hydrogenase, NAD+-reducing hydrogenase, NAD+-reducing NiFe hydrogenase, NAD+-reducing [NiFe]-hydrogenase, NAD-dependent hydrogenase, NAD-reducing hydrogenase, NADH-dependent Fe-only hydrogenase, NiFe hydrogenase, NiFe-type reversible hydrogenase, SH, soluble hydrogenase, soluble [NiFe]-hydrogenase, [FeFe] hydrogenase, [FeFe]-hydrogenase, [NiFe] H2ase, [NiFe] hydrogenase, [NiFe]-hydrogenase
MetaCyc pathways: hydrogen oxidation I (aerobic); hydrogen oxidation II (aerobic, NAD); hydrogen oxidation III (anaerobic, NADP); hydrogen production I; hydrogen production II; hydrogen production IV
BRENDA pathways: hydrogen production

Protein:
- Cupriavidus necator H16 / ATCC 23440 / NCIB 10442 / S-10-1, Hydrogenomonas sp., Hydrogenomonas sp. H16, Cupriavidus necator Z1, Cupriavidus necator b19, Cupriavidus necator G27, Cupriavidus necator N9A, no activity in Alcaligenes paradoxus, no activity in Aquaspirillum autotrophicum, no activity in Corynebacterium autotrophicum, no activity in Hydrogenophaga palleronii, no activity in Paracoccus denitrificans, no activity in Pseudomonas facilis, Rhodococcus opacus, Rhodococcus opacus 1B, Achromobacter denitrificans, Achromobacter denitrificans 4a-2, Achromobacter ruhlandii, Cupriavidus necator, Cupriavidus necator Cd2/01, Rhodococcus opacus MR11, Caldanaerobacter subterraneus subsp. tengcongensis, Gloeocapsa alpicola, Gloeocapsa alpicola CALU 743, Thermococcus kodakarensis, Allochromatium vinosum, Thiocapsa roseopersicina, Thiocapsa roseopersicina Bbs, Escherichia coli, Solidesulfovibrio fructosivorans, Synechocystis sp., Synechocystis sp. PCC 6803, synthetic construct, Thermotoga maritima, Methanospirillum hungatei, Methanospirillum hungatei JF-1 (DSM 864), Syntrophobacter fumaroxidans, Syntrophobacter fumaroxidans MPOB (DSM 10017), Cupriavidus necator DSM 428, Thermococcus stetteri, Thermococcus stetteri K-15 [Tran-Betcke 1990, Pfitzner 1970, Hyman 1988a, Popov 1985a, Popov 1985b, Schneider 1976, Schneider 1977, Aggag 1974, Schneider 1984a, Schneider 1984b, Petrov 1989a, Petrov 1989b, Friedrich 1984, Schneider 1981, Grzeszik 1997, Happe 2000, Porthun 2002, Loescher 2005, Soboh 2004, Loescher 2006, Tikhonova 2005, Serebryakova 2006, Vignais 2005, Burgdorf 2005b, van der Linden 2006]
- further papers [Burgdorf 2005c, Arai 2007, Kellers 2008, Rakhely 2007, Rangarajan 2008, Watanabe 2007, Fdez Galvan 2008, Germer 2009, Kiss 2009, Ohki 2008, Schut 2009, Worm 2011, Ratzka 2011, Herr 2013, Schiffels 2013, Burroughs 2014, Cano 2014, Gutekunst 2014, De Rosa 2015, Zorin 1996]
- ATCC 17699, DSM 428; Cupriavidus necator [Burgdorf 2002]
- facultative lithoautotrophic Knallgas bacterium; Cupriavidus necator [Van der Linden 2004]
- facultative lithoautotrophic proteobacterium, formerly Alcaligenes eutrophus; Cupriavidus necator, Cupriavidus necator H16 / ATCC 23440 / NCIB 10442 / S-10-1 [Burgdorf 2005a]
- formerly Alcaligenes eutrophus; Cupriavidus necator [Tran-Betcke 1990, Rohde 1986, Hyman 1988a, Hyman 1988b, Popov 1985a, Popov 1985b, Schneider 1976, Schneider 1977, Petrov 1989a, Petrov 1989b, Friedrich 1984, Friedrich 1982, Schneider 1981, Schneider 1979, Schneider 1978]
- heterotetrameric multifunctional enzyme showing both hydrogenase and diaphorase activities; Cupriavidus necator, Cupriavidus necator H16 / ATCC 23440 / NCIB 10442 / S-10-1 [Tikhonova 2003]
- isolates of nine different actinorhizal host plants, 18 strains, overview; Frankia sp. [Leul 2005]
- methanotroph, constitutive soluble hydrogenase; Methylococcus capsulatus [Hanczar 2002]
- strain PCC 6803; Synechocystis sp. [Oliveira 2008]
- hox1E (Q6XQK5) (purple sulfur photosynthetic bacterium); Thiocapsa roseopersicina [Rakhely 2004]
- hoxE (Q9Z354) (HoxE subunit from strain PCC 6301; strain PCC 6803, and strain PCC 6301 which is identical with Anacystis nidulans SAUG 1402-1); Synechocystis sp. [Schmitz 2002]
- hoxF (P22317), hoxU (P22318) (hoxF (P22317): subunit alpha; hoxU (P22318): subunit gamma); Cupriavidus necator, Cupriavidus necator DSM 428 [Lauterbach 2011b]
- hoxF (P22317), hoxU (P22318), hoxY (P22319), hoxH (P22320) (hoxF (P22317): hoxF, alpha-subunit; LLR02022, nitrogen-fixing actinomycete, no activity in strain KB5; hoxU (P22318): hoxU, gamma-subunit; LLR02022, nitrogen-fixing actinomycete, no activity in strain KB5; hoxY (P22319): hoxY, delta-subunit; LLR02022, nitrogen-fixing actinomycete, no activity in strain KB5; hoxH (P22320): hoxH, beta-subunit; LLR02022, nitrogen-fixing actinomycete, no activity in strain KB5); Frankia sp. R43 [Mohapatra 2004]
- hoxY (P22319); Cupriavidus necator, Cupriavidus necator ATCC 17699 [Puggioni 2016]
- hoxY (P22319), hoxH (P22320) (hoxY (P22319): subunit delta; hoxH (P22320): subunit beta); Cupriavidus necator, Cupriavidus necator DSM 428 [Lauterbach 2011a]

Reaction and mechanism:
- H2 + NAD+ = H+ + NADH (catalytic activity may be regulated by the reduction of a regulatory center followed by a series of structural changes); Cupriavidus necator [Petrov 1989b]
- H2 + NAD+ = H+ + NADH (molecular mechanism of hydrogen activation); Cupriavidus necator [Burgdorf 2002]
- H2 + NAD+ = H+ + NADH (ping pong mechanism); Cupriavidus necator [Popov 1985b]

Natural substrates and products:
- activity is equally high in atmosperes of 20% O2, 20% N2, or 100% H2, the latter being slightly preferred; Cupriavidus necator [Burgdorf 2002]
- at high H2 partial pressure enzyme activity is reduced and fermentation is partially shifted to ethanol production; Caldanaerobacter subterraneus subsp. tengcongensis [Soboh 2004]
- enzyme is the key enzyme in hydrogen metabolism, no activity in strain R43 under aerobic nitrogen-limited conditions; Frankia sp. R43 [Mohapatra 2004]
- enzyme regulation involves a regulatory hydrogenase RH which acts as a sensor for H2 content, interaction via signal cascade; Cupriavidus necator [Loescher 2005]
- physiological role of the hydrogenase seems to be equally associated with both formation and uptake of H2, depending on the redox state of the intracellular medium; Gloeocapsa alpicola, Gloeocapsa alpicola CALU 743 [Serebryakova 2006]
- the organism can grow on H2 as sole energy source in an oxic environment; Cupriavidus necator, Cupriavidus necator H16 / ATCC 23440 / NCIB 10442 / S-10-1 [Burgdorf 2005a]
- H+ + NADH -> H2 + NAD+; Synechocystis sp. [Germer 2009]
- H+ + NADPH -> H2 + NADP+; Synechocystis sp. [Germer 2009]
- H2 + NAD+ -> H+ + NADH; Cupriavidus necator, Synechocystis sp. PCC 6803, Cupriavidus necator ATCC 17699, Synechocystis sp. [Burgdorf 2002, Van der Linden 2004, Burroughs 2014, Puggioni 2016, Cano 2014, Gutekunst 2014, De Rosa 2015]
- H2 + NAD+ -> H+ + NADH (the enzyme catalyzes electron transfer from molecular hydrogen to NAD+, thereby producing reducing equivalents for CO2 fixation in the form of NADH); Cupriavidus necator [Loescher 2006]
- H2 + NAD+ <=> H+ + NADH; Synechocystis sp., Cupriavidus necator, Caldanaerobacter subterraneus subsp. tengcongensis [Schmitz 2002, Van der Linden 2004, Soboh 2004]
- H2 + NAD+ <=> H+ + NADH (H2 producing activity is not dependent on NAD+ reduction); Frankia sp. R43 [Mohapatra 2004]
- H2 + NAD+ <=> H+ + NADH (enzyme delivers hydrogen-driven reducing power for methane oxidation); Methylococcus capsulatus [Hanczar 2002]
- H2 + NAD+ <=> H+ + NADH (enzyme provides reducing equivalents for CO2 fixation); Cupriavidus necator [Loescher 2005]
- H2 + NAD+ <=> H+ + NADH (in vivo H2 evolution under nitrogenase-repressed conditions); Thiocapsa roseopersicina [Rakhely 2004]
- H2 + NAD+ <=> H+ + NADH (key enzyme in H2 metabolism); Cupriavidus necator, Cupriavidus necator H16 / ATCC 23440 / NCIB 10442 / S-10-1 [Burgdorf 2005a]
- H2 + NAD+ <=> H+ + NADH (physiological function of the enzyme in Frankia strains, overview); Frankia sp. [Leul 2005]
- H2 + NAD+ <=> H+ + NADH (utilization of H2 as energy source during autotrophic growth on hydrogen and CO2); Cupriavidus necator, Cupriavidus necator H16 / ATCC 23440 / NCIB 10442 / S-10-1 [Tran-Betcke 1990, Rohde 1986]
- H2 + oxidized methyl viologen <=> H+ + reduced methyl viologen (the artificial electron donor is accepted by the cells for H2 production when added to the culture medium); Frankia sp. R43 [Mohapatra 2004]

Substrates and products:
- FMN release induces reduction with NADH, enzyme shows both hydrogenase and diaphorase activities, proton channeling; Cupriavidus necator [Van der Linden 2004]
- addition of NADH prolonged the lag phase before H2 consumption; Cupriavidus necator [Van der Linden 2004]
- deuterium-hydrogen proton exchange activity of wild-type and mutantenzymes, overview; Cupriavidus necator [Burgdorf 2002]
- enzyme autoxidation; Caldanaerobacter subterraneus subsp. tengcongensis [Soboh 2004]
- enzyme shows both hydrogenase and diaphorase activities, proton channeling; Cupriavidus necator, Cupriavidus necator H16 / ATCC 23440 / NCIB 10442 / S-10-1 [Tikhonova 2003]
- flavodoxin and ferredoxin directly reduce the enzyme in vitro; Synechocystis sp. PCC 6803 [Gutekunst 2014]
- in protein film electrochemical experiments the electrocatalytic current is unaffected by O2. In aerobic solution assays, a moderate superoxide production rate of 54 nmol per mg of protein is observed, meaning that the formation of reactive oxygen species observed for the native enzyme can be attributed mainly to module HoxFU; Cupriavidus necator, Cupriavidus necator DSM 428 [Lauterbach 2011b]
- tetrameric or hexameric enzyme form: no H2 production from NADPH; Cupriavidus necator, Cupriavidus necator H16 / ATCC 23440 / NCIB 10442 / S-10-1 [Burgdorf 2005a]
- 2 ferricyanide + NAD(P)H -> 2 ferrocyanide + NAD(P)+ + H+; Cupriavidus necator, Rhodococcus opacus, Achromobacter denitrificans, Achromobacter ruhlandii, Cupriavidus necator Cd2/01, Achromobacter denitrificans 4a-2, Cupriavidus necator H16 / ATCC 23440 / NCIB 10442 / S-10-1 [Schneider 1976, Grzeszik 1997, Happe 2000]
- FAD + H2 <=> FADH2 (99% activity compared to NAD+); Rhodococcus opacus [Schneider 1984a]
- ferrocyanide + NAD(P)H -> ferricyanide + NAD(P)+ (enzyme complex including HoxI); Cupriavidus necator [Burgdorf 2005a]
- ferrocyanide + NAD+ <=> ferricyanide + NADH; Cupriavidus necator, Cupriavidus necator H16 / ATCC 23440 / NCIB 10442 / S-10-1 [Tikhonova 2003, Van der Linden 2004]
- ferrocyanide + NAD+ <=> ferricyanide + NADH (diaphorase activity); Cupriavidus necator [Van der Linden 2004]
- H+ + NADH + reduced ferredoxin -> H2 + NAD+ + oxidized ferredoxin (bifurcating [FeFe]-hydrogenase in Syntrophobacter fumaroxidans simultaneously uses electrons from NADH and reduced ferredoxin in a 1:2 ratio to produce hydrogen); Syntrophobacter fumaroxidans, Syntrophobacter fumaroxidans MPOB (DSM 10017) [Worm 2011]
- H+ + NADH + reduced ferredoxin -> H2 + NAD+ + oxidized ferredoxin (the enzyme simultaneously uses electrons from NADH and reduced ferredoxin to produce hydrogen); Methanospirillum hungatei, Methanospirillum hungatei JF-1 (DSM 864) [Worm 2011]
- H+ + NADH + reduced ferredoxin -> H2 + NAD+ + oxidized ferredoxin (the hydrogenase requires the presence of both electron carriers, NADH and reduced ferredoxin, synergistically in a 1:1 ratio for catalysis of H2 production); Thermotoga maritima, Thermotoga maritima DSM 3109 [Schut 2009]
- H+ + NADH <=> H2 + NAD+ (module HoxFU shows clear electrocatalytic activity for both NAD+ reduction and NADH oxidation with minimal overpotential relative to the potential of the NAD+/NADH couple); Cupriavidus necator, Cupriavidus necator DSM 428 [Lauterbach 2011b]
- H+ + reduced dithionite -> H2 + oxidized dithionite; Synechocystis sp., Thermotoga maritima, Thermotoga maritima DSM 3109 [Germer 2009, Schut 2009]
- H+ + reduced methyl viologen -> H2 + methyl viologen; Synechocystis sp. PCC 6803 [Gutekunst 2014]
- H+ + reduced methyl viologen -> H2 + oxidized methyl viologen; Cupriavidus necator, Cupriavidus necator H16 / ATCC 23440 / NCIB 10442 / S-10-1, Synechocystis sp., Thermotoga maritima, Thermotoga maritima DSM 3109 [Tikhonova 2005, Germer 2009, Schut 2009]
- H2 + acceptor -> H+ + reduced acceptor; Cupriavidus necator, Cupriavidus necator H16 / ATCC 23440 / NCIB 10442 / S-10-1, synthetic construct [Tikhonova 2005, Ohki 2008]
- H2 + ferricyanide -> H+ + ferrocyanide (1257% activity compared to electron acceptor NAD+); Achromobacter denitrificans, Achromobacter denitrificans 4a-2 [Grzeszik 1997]
- H2 + ferricyanide -> H+ + ferrocyanide (350% activity compared to electron acceptor NAD+); Rhodococcus opacus [Grzeszik 1997]
- H2 + ferricyanide -> H+ + ferrocyanide (389% activity compared to electron acceptor NAD+); Achromobacter ruhlandii [Grzeszik 1997]
- H2 + ferricyanide -> H+ + ferrocyanide (585% activity compared to electron acceptor NAD+); Achromobacter denitrificans [Grzeszik 1997]
- H2 + ferricyanide -> H+ + ferrocyanide (708% activity compared to electron acceptor NAD+); Cupriavidus necator, Cupriavidus necator Cd2/01, Cupriavidus necator H16 / ATCC 23440 / NCIB 10442 / S-10-1 [Grzeszik 1997]
- H2 + ferricyanide <=> H+ + ferrocyanide; Cupriavidus necator, Cupriavidus necator H16 / ATCC 23440 / NCIB 10442 / S-10-1 [Tikhonova 2003]
- H2 + ferrocyanide <=> H+ + ferricyanide; Cupriavidus necator [Burgdorf 2005a]
- H2 + NAD(P)+ <=> H+ + NAD(P)H; Synechocystis sp. [Schmitz 2002]
- H2 + NAD+ -> H+ + NADH; Cupriavidus necator, Cupriavidus necator H16 / ATCC 23440 / NCIB 10442 / S-10-1, Cupriavidus necator Z1, Cupriavidus necator G27, Cupriavidus necator N9A, Cupriavidus necator b19, Rhodococcus opacus, Rhodococcus opacus 1B, Achromobacter denitrificans, Achromobacter ruhlandii, Cupriavidus necator Cd2/01, Achromobacter denitrificans 4a-2, Thiocapsa roseopersicina, Thiocapsa roseopersicina Bbs [Tran-Betcke 1990, Rohde 1986, Hyman 1988a, Hyman 1988b, Popov 1985a, Schneider 1977, Schneider 1984b, Petrov 1989a, Petrov 1989b, Friedrich 1984, Friedrich 1982, Schneider 1979, Schneider 1978, Grzeszik 1997, Happe 2000, Loescher 2006, Burgdorf 2005c, Rakhely 2007, Schiffels 2013]
- H2 + NAD+ -> H+ + NADH (artificial electron acceptor benzyl viologen); Rhodococcus opacus, Rhodococcus opacus 1B [Aggag 1974]
- H2 + NAD+ -> H+ + NADH (artificial electron acceptor methyl viologen); Rhodococcus opacus, Rhodococcus opacus 1B [Aggag 1974]
- H2 + NAD+ -> H+ + NADH (artificial electron acceptor methylene blue); Rhodococcus opacus, Rhodococcus opacus 1B [Aggag 1974]
- H2 + NAD+ -> H+ + NADH (artificial electron acceptor methylene blue, only in presence of catalytic amounts of NAD+); Hydrogenomonas sp., Hydrogenomonas sp. H16, Rhodococcus opacus, Rhodococcus opacus 1B [Pfitzner 1970, Aggag 1974]
- H2 + NAD+ -> H+ + NADH (artificial electron acceptor resazurin); Cupriavidus necator, Cupriavidus necator Z1 [Popov 1985b]
- H2 + NAD+ -> H+ + NADH (electron acceptor FAD, only in presence of catalytic amounts of NAD+); Hydrogenomonas sp., Hydrogenomonas sp. H16 [Pfitzner 1970]
- H2 + NAD+ -> H+ + NADH (electron acceptor FMN, only in presence of catalytic amounts of NAD+); Hydrogenomonas sp., Hydrogenomonas sp. H16 [Pfitzner 1970]
- H2 + NAD+ -> H+ + NADH (electron acceptor NAD+); Rhodococcus opacus, Rhodococcus opacus 1B [Aggag 1974]
- H2 + NAD+ -> H+ + NADH (hydrogenase produces superoxide free radical anions, which are responsible for enzyme inactivation); Cupriavidus necator, Cupriavidus necator H16 / ATCC 23440 / NCIB 10442 / S-10-1 [Schneider 1981]
- H2 + NAD+ <=> H+ + NADH; Rhodococcus opacus, Rhodococcus opacus MR11, Thiocapsa roseopersicina, Methylococcus capsulatus, Cupriavidus necator, Frankia sp., Frankia sp. R43, Cupriavidus necator H16 / ATCC 23440 / NCIB 10442 / S-10-1 [Porthun 2002, Rakhely 2004, Hanczar 2002, Loescher 2005, Leul 2005, Mohapatra 2004, Burgdorf 2005a, Burgdorf 2005b]
- H2 + NAD+ <=> H+ + NADH (H2 activation solely takes place on Ni2+); Cupriavidus necator [Van der Linden 2004]
- H2 + NAD+ <=> H+ + NADH (artificial electron acceptor benzyl viologen); Cupriavidus necator, Rhodococcus opacus, Rhodococcus opacus 1B [Schneider 1976, Schneider 1984a]
- H2 + NAD+ <=> H+ + NADH (artificial electron acceptor ferricyanide); Cupriavidus necator, Rhodococcus opacus [Schneider 1976, Schneider 1984a]
- H2 + NAD+ <=> H+ + NADH (artificial electron acceptor methyl viologen); Cupriavidus necator, Rhodococcus opacus, Rhodococcus opacus 1B [Schneider 1976, Schneider 1984a]
- H2 + NAD+ <=> H+ + NADH (artificial electron acceptor methylene blue); Cupriavidus necator, Rhodococcus opacus [Schneider 1976, Schneider 1984a]
- H2 + NAD+ <=> H+ + NADH (artificial electron acceptors: Janus green, 2,6-dichlorophenolindophenol, phenazine methosulfate, menaquinone, ubiquinone, cytochrome c); Cupriavidus necator, Cupriavidus necator H16 / ATCC 23440 / NCIB 10442 / S-10-1 [Schneider 1976]
- H2 + NAD+ <=> H+ + NADH (electron acceptor FAD); Cupriavidus necator, Cupriavidus necator H16 / ATCC 23440 / NCIB 10442 / S-10-1, Rhodococcus opacus, Rhodococcus opacus 1B [Schneider 1976, Schneider 1984a]
- H2 + NAD+ <=> H+ + NADH (electron acceptor FMN); Cupriavidus necator, Cupriavidus necator H16 / ATCC 23440 / NCIB 10442 / S-10-1 [Schneider 1976]
- H2 + NAD+ <=> H+ + NADH (electron acceptor NAD+); Cupriavidus necator, Rhodococcus opacus, Rhodococcus opacus 1B [Schneider 1976, Schneider 1984a]
- H2 + NAD+ <=> H+ + NADH (electron transfer between the catalytic site for NADH-oxidation and the hydrogenase catalytic site is rate-limiting); Caldanaerobacter subterraneus subsp. tengcongensis [Soboh 2004]
- H2 + NAD+ <=> H+ + NADH (enzyme also has diaphorase and NAD(P)H oxidase activity); Cupriavidus necator [Schneider 1976]
- H2 + NAD+ <=> H+ + NADH (module HoxFU shows clear electrocatalytic activity for both NAD+ reduction and NADH oxidation with minimal overpotential relative to the potential of the NAD+/NADH couple); Cupriavidus necator, Cupriavidus necator DSM 428 [Lauterbach 2011b]
- H2 + NAD+ <=> H+ + NADH (no activity with NADP+); Cupriavidus necator, Cupriavidus necator H16 / ATCC 23440 / NCIB 10442 / S-10-1 [Burgdorf 2005a]
- H2 + NAD+ <=> H+ + NADH (only 3-8% of the benzyl biologen or methyl viologen-dependent values. The enzyme interacts with NADP+ and NADPH, but is more specific to NAD+ and NADH); Gloeocapsa alpicola, Gloeocapsa alpicola CALU 743 [Serebryakova 2006]
- H2 + NAD+ <=> H+ + NADH (overall reaction); Cupriavidus necator, Cupriavidus necator H16 / ATCC 23440 / NCIB 10442 / S-10-1 [Tikhonova 2003]
- H2 + NAD+ <=> H+ + NADH (weak electron acceptor O2); Cupriavidus necator [Schneider 1976]
- H2 + NADP+ <=> H+ + NADPH (only 3-8% of the benzyl biologen or methyl viologen-dependent values. The enzyme interacts with NADP+ and NADPH, but is more specific to NAD+ and NADH); Gloeocapsa alpicola, Gloeocapsa alpicola CALU 743 [Serebryakova 2006]
- H2 + oxidized benzyl viologen -> H+ + reduced benzyl viologen; Cupriavidus necator [Burgdorf 2002]
- H2 + oxidized benzyl viologen -> reduced benzyl viologen + H+; Cupriavidus necator, Gloeocapsa alpicola, Gloeocapsa alpicola CALU 743 [Burgdorf 2005a, Serebryakova 2006]
- H2 + oxidized benzyl viologen <=> H+ + reduced benzyl viologen; Cupriavidus necator, Rhodococcus opacus, Rhodococcus opacus MR11, Methylococcus capsulatus [Schneider 1976, Porthun 2002, Hanczar 2002, Burgdorf 2005a, Van der Linden 2004]
- H2 + oxidized benzyl viologen <=> H+ + reduced benzyl viologen (50fold higher specific activity compared to NAD+ reduction); Rhodococcus opacus [Schneider 1984a]
- H2 + oxidized benzyl viologen <=> H+ + reduced benzyl viologen (hydrogenase activity); Cupriavidus necator [Van der Linden 2004]
- H2 + oxidized dithionite <=> H+ + reduced dithionite; Synechocystis sp. [Schmitz 2002]
- H2 + oxidized methyl viologen -> H+ + reduced methyl viologen; Rhodococcus opacus, Rhodococcus opacus 1B, Cupriavidus necator, Achromobacter denitrificans, Achromobacter ruhlandii, Cupriavidus necator Cd2/01, Achromobacter denitrificans 4a-2, Cupriavidus necator H16 / ATCC 23440 / NCIB 10442 / S-10-1, Synechocystis sp., Thermococcus stetteri, Thermococcus stetteri K-15 [Schneider 1984a, Grzeszik 1997, Oliveira 2008, Zorin 1996]
- H2 + oxidized methyl viologen <=> H+ + reduced methyl viologen; Cupriavidus necator, Cupriavidus necator H16 / ATCC 23440 / NCIB 10442 / S-10-1, Thiocapsa roseopersicina, Methylococcus capsulatus, Frankia sp., Frankia sp. R43, Caldanaerobacter subterraneus subsp. tengcongensis [Schneider 1976, Rakhely 2004, Hanczar 2002, Leul 2005, Mohapatra 2004, Soboh 2004]
- H2 + oxidized methyl viologen <=> H+ + reduced methyl viologen (product: best cofactor); Synechocystis sp. [Schmitz 2002]
- H2 + oxidized methyl viologen <=> reduced methyl viologen + H+; Gloeocapsa alpicola, Gloeocapsa alpicola CALU 743 [Serebryakova 2006]
- H2 + oxidized methylene blue -> H+ + reduced methylene blue; Cupriavidus necator, Rhodococcus opacus, Achromobacter denitrificans, Achromobacter ruhlandii, Cupriavidus necator Cd2/01, Achromobacter denitrificans 4a-2, Cupriavidus necator H16 / ATCC 23440 / NCIB 10442 / S-10-1 [Grzeszik 1997]
- H2 + oxidized methylene blue <=> H+ + reduced methylene blue; Rhodococcus opacus, Methylococcus capsulatus [Schneider 1984a, Hanczar 2002]
- H2 <=> H+ + e- (hydrogenase reaction part); Cupriavidus necator, Cupriavidus necator H16 / ATCC 23440 / NCIB 10442 / S-10-1 [Tikhonova 2003]
- NAD(P)H + H+ + oxidized 2,6-dichlorophenolindophenol -> NAD(P)+ + reduced 2,6-dichlorophenolindophenol; Cupriavidus necator, Cupriavidus necator H16 / ATCC 23440 / NCIB 10442 / S-10-1 [Schneider 1976]
- NAD+ + H+ + e- <=> NADH (diaphorase reaction part); Cupriavidus necator [Tikhonova 2003]
- NADH + K3Fe(CN)6 -> ?; Cupriavidus necator [Burgdorf 2005a]
- NADH + oxidized 2,6-dichlorophenol indophenol -> NAD+ + reduced 2,6-dichlorophenol indophenol; Cupriavidus necator, Cupriavidus necator H16 / ATCC 23440 / NCIB 10442 / S-10-1 [Tikhonova 2005]

References:
[Burgdorf 2002] Burgdorf, T.; De Lacey, A.L.; Friedrich, B. Functional analysis by site-directed mutagenesis of the NAD+-reducing hydrogenase from Ralstonia eutropha (2002), J. Bacteriol., 184, 6280-6288.
[Tran-Betcke 1990] Tran-Betcke, A.; Warnecke, U.; B๖cker, C.; Zaborosch, C.; Friedrich, B. Cloning and nucleotide sequences of the genes for the subunits of NAD-reducing hydrogenase of Alcaligenes eutrophus H16 (1990), J. Bacteriol., 172, 2920-2929.
[Pfitzner 1970] Pfitzner, J.; Linke, H.A.B.; Schlegel, H.G. Properties of the NAD-specific hydrogenase from Hydrogenomonas H 16 (1970), Arch. Mikrobiol., 71, 67-78.
[Rohde 1986] Rohde, M.; Johannssen, W.; Mayer, F. Immunocytochemical localization of the soluble NAD-dependent hydrogenase in cells of alcaligenes eutrophus (1986), FEMS Microbiol. Lett., 36, 83-86.
[Hyman 1988a] Hyman, M.R.; Arp, D.J. Reversible and irreversible effects of nitric oxide on the soluble hydrogenase from Alcaligenes eutrophus H16 (1988), Biochem. J., 254, 469-475.
[Hyman 1988b] Hyman, M.R.; Fox, C.A.; Arp, D.J. Role of hydrogen in the activation and regulation of hydrogen oxidation by the soluble hydrogenase from Alcaligenes eutrophus H16 (1988), Biochem. J., 254, 463-468.
[Popov 1985a] Popov, V.O.; Ovchinnikov, A.N.; Utkin, I.B.; Gazaryan, I.G.; Egorov, A.M.; Berezin, I.V. Inactivation of the NAD-dependent hydrogenase from the hydrogen-oxidizing bacterium Alcaligenes eutrophus Z1: Thermoinactivation mechanism (1985), Biochim. Biophys. Acta, 831, 297-301.
[Popov 1985b] Popov, V.O.; Gazaryan, I.G.; Egorov, A.M.; Berezin, I.V. NAD-dependent hydrogenase from the hydrogen-oxidizing bacterium Alcaligenes eutrophum Z1. Kinetic studies of the NADH-dehydrogenase activity (1985), Biochim. Biophys. Acta, 827, 466-471.
[Schneider 1976] Schneider, K.; Schlegel, H.G. Purification and properties of soluble hydrogenase from Alcaligenes eutrophus H 16 (1976), Biochim. Biophys. Acta, 452, 66-80.
[Schneider 1977] Schneider, K.; Schlegel, H.G. Localization and stability of hydrogenases from aerobic hydrogen bacteria (1977), Arch. Microbiol., 112, 229-238.
[Aggag 1974] Aggag, M.; Schlegel, H.G. Studies on a gram-positive hydrogen bacterium, Nocardia opaca 1 b. III. Purification, stability and some properties of the soluble hydrogen dehydrogenase (1974), Arch. Microbiol., 100, 25-39.
[Schneider 1984a] Schneider, K.; Schlegel, H.G.; Jochim, K. Effect of nickel on activity and subunit composition of purified hydrogenase from Nocardia opaca 1 b (1984), Eur. J. Biochem., 138, 553-541.
[Schneider 1984b] Schneider, K.; Cammack, R.; Schlegel, H.G. Content and localization of FMN, Fe-S clusters and nickel in the NAD-linked hydrogenase of Nocardia opaca 1b (1984), Eur. J. Biochem., 142, 75-84.
[Petrov 1989a] Petrov, R.R.; Utkin, I.B.; Popov, V.O. Redox-dependent inactivation of the NAD-dependent hydrogenase from Alcaligenes eutrophus Z1 (1989), Arch. Biochem. Biophys., 268, 298-305.
[Petrov 1989b] Petrov, R.R.; Utkin, I.B.; Popov, V.O. Effect of redox potential on the activation of the NAD-dependent hydrogenase from Alcaligenes eutrophus Z1 (1989), Arch. Biochem. Biophys., 268, 287-297.
[Friedrich 1984] Friedrich, C.G.; Suetin, S.; Lohmeyer, M. Nickel and iron incoorporation into soluble hydrogenase of alcaligenes eutrophus (1984), Arch. Microbiol., 140, 206-211.
[Friedrich 1982] Friedrich, C.G.; Schneider, K.; Friedrich, B. Nickel in the catalytically active hydrogenase of Alcaligenes eutrophus (1982), J. Bacteriol., 152, 42-48.
[Schneider 1981] Schneider, K.; Schlegel, H.G. Production of superoxide radicals by soluble hydrogenase from Alcaligenes eutrophus H16 (1981), Biochem. J., 193, 99-107.
[Schneider 1979] Schneider, K.; Cammack, R.; Schlegel, H.G.; Hall, D.O. The iron-sulphur centres of soluble hydrogenase from Alcaligenes eutrophus (1979), Biochim. Biophys. Acta, 578, 445-461.
[Schneider 1978] Schneider, K.; Schlegel, H.G. Identification and quantitative determination of the flavin component of soluble hydrogenase from Alcaligenes eutrophus (1978), Biochem. Biophys. Res. Commun., 84, 564-571.
[Grzeszik 1997] Grzeszik, C.; Ross, K.; Schneider, K.; Reh, M.; Schlegel, H.G. Location, catalytic activity, and subunit composition of NAD-reducing hydrogenases of some Alcaligenes strains and Rhodococcus opacus MR22 (1997), Arch. Microbiol., 167, 172-176.
[Happe 2000] Happe, R.P.; Roseboom, W.; Egert, G.; Friedrich, C.G.; Massanz, C.; Friedrich, B.; Albracht, S.P. Unusual FTIR and EPR properties of the H2-activating site of the cytoplasmic NAD-reducing hydrogenase from Ralstonia eutropha (2000), FEBS Lett., 466, 259-263.
[Porthun 2002] Porthun, A.; Bernhard, M.; Friedrich, B. Expression of a functional NAD-reducing [NiFe] hydrogenase from the gram-positive Rhodococcus opacus in the gram-negative Ralstonia eutropha (2002), Arch. Microbiol., 177, 159-166.
[Rakhely 2004] Rakhely, G.; Kovacs, A.T.; Maroti, G.; Fodor, B.D.; Csanadi, G.; Latinovics, D.; Kovacs, K.L. Cyanobacterial-type, heteropentameric, NAD+-reducing NiFe hydrogenase in the purple sulfur photosynthetic bacterium Thiocapsa roseopersicina (2004), Appl. Environ. Microbiol., 70, 722-728.
[Hanczar 2002] Hanczar, T.; Csaki, R.; Bodrossy, L.; Murrell, J.C.; Kovacs, K.L. Detection and localization of two hydrogenases in Methylococcus capsulatus (Bath) and their potential role in methane metabolism (2002), Arch. Microbiol., 177, 167-172.
[Loescher 2005] Loescher, S.; Burgdorf, T.; Buhrke, T.; Friedrich, B.; Dau, H.; Haumann, M. Non-standard structures of the Ni-Fe cofactor in the regulatory and the NAD-reducing hydrogenases from Ralstonia eutropha (2005), Biochem. Soc. Trans., 33, 25-27.
[Tikhonova 2003] Tikhonova, T.V.; Savel'eva, N.D.; Popov, V.O. Chemical modification of catalytically essential functional groups of NAD-dependent hydrogenase from Ralstonia eutropha H16 (2003), Biochemistry, 68, 994-1001.
[Schmitz 2002] Schmitz, O.; Boison, G.; Salzmann, H.; Bothe, H.; Schutz, K.; Wang, S.H.; Happe, T. HoxE - a subunit specific for the pentameric bidirectional hydrogenase complex (HoxEFUYH) of cyanobacteria (2002), Biochim. Biophys. Acta, 1554, 66-74.
[Leul 2005] Leul, M.; Mohapatra, A.; Sellstedt, A. Biodiversity of hydrogenases in Frankia (2005), Curr. Microbiol., 50, 17-23.
[Mohapatra 2004] Mohapatra, A.; Leul, M.; Mattsson, U.; Sellstedt, A. A hydrogen-evolving enzyme is present in Frankia sp. R43 (2004), FEMS Microbiol. Lett., 236, 235-240.
[Burgdorf 2005a] Burgdorf, T.; van der Linden, E.; Bernhard, M.; Yin, Q.Y.; Back, J.W.; Hartog, A.F.; Muijsers, A.O.; de Koster, C.G.; Albracht, S.P.; Friedrich, B. The soluble NAD+-Reducing [NiFe]-hydrogenase from Ralstonia eutropha H16 consists of six subunits and can be specifically activated by NADPH (2005), J. Bacteriol., 187, 3122-3132.
[Van der Linden 2004] Van der Linden, E.; Burgdorf, T.; Bernhard, M.; Bleijlevens, B.; Friedrich, B.; Albracht, S.P. The soluble [NiFe]-hydrogenase from Ralstonia eutropha contains four cyanides in its active site, one of which is responsible for the insensitivity towards oxygen (2004), J. Biol. Inorg. Chem., 9, 616-626.
[Soboh 2004] Soboh, B.; Linder, D.; Hedderich, R. A multisubunit membrane-bound [NiFe] hydrogenase and an NADH-dependent Fe-only hydrogenase in the fermenting bacterium Thermoanaerobacter tengcongensis (2004), Microbiology, 150, 2451-2463.
[Loescher 2006] Loescher, S.; Burgdorf, T.; Zebger, I.; Hildebrandt, P.; Dau, H.; Friedrich, B.; Haumann, M. Bias from H2 cleavage to production and coordination changes at the Ni-Fe active site in the NAD+-reducing hydrogenase from Ralstonia eutropha (2006), Biochemistry, 45, 11658-11665.
[Tikhonova 2005] Tikhonova, T.V.; Kurkin, S.A.; Klyachko, N.L.; Popov, V.O. Use of a reverse micelle system for study of oligomeric structure of NAD+-reducing hydrogenase from Ralstonia eutropha H16 (2005), Biochemistry, 70, 645-651.
[Serebryakova 2006] Serebryakova, L.T.; Sheremetieva, M.E. Characterization of catalytic properties of hydrogenase isolated from the unicellular cyanobacterium Gloeocapsa alpicola CALU 743 (2006), Biochemistry, 71, 1370-1376.
[Vignais 2005] Vignais, P.M. H/D exchange reactions and mechanistic aspects of the hydrogenases (2005), Coord. Chem. Rev., 249, 1677-1690.
[Burgdorf 2005b] Burgdorf, T.; Loescher, S.; Liebisch, P.; Van der Linden, E.; Galander, M.; Lendzian, F.; Meyer-Klaucke, W.; Albracht, S.P.; Friedrich, B.; Dau, H.; Haumann, M. Structural and oxidation-state changes at its nonstandard Ni-Fe site during activation of the NAD-reducing hydrogenase from Ralstonia eutropha detected by X-ray absorption, EPR, and FTIR spectroscopy (2005), J. Am. Chem. Soc., 127, 576-592.
[van der Linden 2006] van der Linden, E.; Burgdorf, T.; de Lacey, A.L.; Buhrke, T.; Scholte, M.; Fernandez, V.M.; Friedrich, B.; Albracht, S.P. An improved purification procedure for the soluble [NiFe]-hydrogenase of Ralstonia eutropha: new insights into its (in)stability and spectroscopic properties (2006), J. Biol. Inorg. Chem., 11, 247-260.
[Burgdorf 2005c] Burgdorf, T.; Lenz, O.; Buhrke, T.; van der Linden, E.; Jones, A.K.; Albracht, S.P.; Friedrich, B. [NiFe]-hydrogenases of Ralstonia eutropha H16: modular enzymes for oxygen-tolerant biological hydrogen oxidation (2005), J. Mol. Microbiol. Biotechnol., 10, 181-196.
[Arai 2007] Arai, T.; Watanabe, S.; Matsumi, R.; Atomi, H.; Imanaka, T.; Miki, K. Crystallization and preliminary X-ray crystallographic study of [NiFe]-hydrogenase maturation factor HypE from Thermococcus kodakaraensis KOD1 (2007), Acta Crystallogr. Sect. F, 63, 765-767.
[Kellers 2008] Kellers, P.; Ogata, H.; Lubitz, W. Purification, crystallization and preliminary X-ray analysis of the membrane-bound [NiFe] hydrogenase from Allochromatium vinosum (2008), Acta Crystallogr. Sect. F, 64, 719-722.
[Rakhely 2007] Rakhely, G.; Laurinavichene, T.V.; Tsygankov, A.A.; Kovacs, K.L. The role of Hox hydrogenase in the H2 metabolism of Thiocapsa roseopersicina (2007), Biochim. Biophys. Acta, 1767, 671-676.
[Oliveira 2008] Oliveira, P.; Lindblad, P. An AbrB-like protein regulates the expression of the bidirectional hydrogenase in Synechocystis sp. strain PCC 6803 (2008), J. Bacteriol., 190, 1011-1019.
[Rangarajan 2008] Rangarajan, E.S.; Asinas, A.; Proteau, A.; Munger, C.; Baardsnes, J.; Iannuzzi, P.; Matte, A.; Cygler, M. Structure of [NiFe] hydrogenase maturation protein HypE from Escherichia coli and its interaction with HypF (2008), J. Bacteriol., 190, 1447-1458.
[Watanabe 2007] Watanabe, S.; Matsumi, R.; Arai, T.; Atomi, H.; Imanaka, T.; Miki, K. Crystal structures of [NiFe] hydrogenase maturation proteins HypC, HypD, and HypE: insights into cyanation reaction by thiol redox signaling (2007), Mol. Cell, 27, 29-40.
[Fdez Galvan 2008] Fdez Galvan, I.; Volbeda, A.; Fontecilla-Camps, J.C.; Field, M.J. A QM/MM study of proton transport pathways in a [NiFe] hydrogenase (2008), Proteins, 73, 195-203.
[Germer 2009] Germer, F.; Zebger, I.; Saggu, M.; Lendzian, F.; Schulz, R.; Appel, J. Overexpression, isolation and spectroscopic characterization of the bidirectional [NiFe]-hydrogenase from Synechocystis sp. PCC 6803 (2009), J. Biol. Chem., 284, 36462-36472.
[Kiss 2009] Kiss, E.; Kos, P.B.; Vass, I. Transcriptional regulation of the bidirectional hydrogenase in the cyanobacterium Synechocystis 6803 (2009), J. Biotechnol., 142, 31-37.
[Ohki 2008] Ohki, Y.; Yasumura, K.; Kuge, K.; Tanino, S.; Ando, M.; Li, Z.; Tatsumi, K. Thiolate-bridged dinuclear iron(tris-carbonyl)-nickel complexes relevant to the active site of [NiFe] hydrogenase (2008), Proc. Natl. Acad. Sci. USA, 105, 7652-7657.
[Schut 2009] Schut, G.J.; Adams, M.W. The iron-hydrogenase of Thermotoga maritima utilizes ferredoxin and NADH synergistically: a new perspective on anaerobic hydrogen production (2009), J. Bacteriol., 191, 4451-4457.
[Worm 2011] Worm, P.; Stams, A.J.; Cheng, X.; Plugge, C.M. Growth- and substrate-dependent transcription of formate dehydrogenase and hydrogenase coding genes in Syntrophobacter fumaroxidans and Methanospirillum hungatei (2011), Microbiology, 157, 280-289.
[Ratzka 2011] Ratzka, J.; Lauterbach, L.; Lenz, O.; Ansorge-Schumacher, M. Systematic evaluation of the dihydrogen-oxidising and NAD +-reducing soluble [NiFe]-hydrogenase from Ralstonia eutropha H16 as a cofactor regeneration catalyst (2011), Biocatal. Biotransform., 29, 246-252.
[Lauterbach 2011a] Lauterbach, L.; Liu, J.; Horch, M.; Hummel, P.; Schwarze, A.; Haumann, M.; Vincent, K.; Lenz, O.; Zebger, I. The hydrogenase subcomplex of the NAD+-reducing [NiFe] hydrogenase from Ralstonia eutropha - Insights into catalysis and redox interconversions (2011), Eur. J. Inorg. Chem., 2011, 1067-1079.
[Herr 2013] Herr, N.; Ratzka, J.; Lauterbach, L.; Lenz, O.; Ansorge-Schumacher, M. Stability enhancement of an O2-tolerant NAD+-reducing [NiFe]-hydrogenase by a combination of immobilisation and chemical modification (2013), J. Mol. Catal. B, 97, 169-174.
[Lauterbach 2011b] Lauterbach, L.; Idris, Z.; Vincent, K.; Lenz, O. Catalytic properties of the isolated diaphorase fragment of the NAD +-reducing [NiFe]-hydrogenase from Ralstonia eutropha (2011), PLoS ONE, 6, e25939.
[Schiffels 2013] Schiffels, J.; Pinkenburg, O.; Schelden, M.; Aboulnaga, e.l.-.H.A.; Baumann, M.E.; Selmer, T. An innovative cloning platform enables large-scale production and maturation of an oxygen-tolerant [NiFe]-hydrogenase from Cupriavidus necator in Escherichia coli (2013), PLoS ONE, 8, e68812.
[Burroughs 2014] Burroughs, N.J.; Boehm, M.; Eckert, C.; Mastroianni, G.; Spence, E.M.; Yu, J.; Nixon, P.J.; Appel, J.; Mullineaux, C.W.; Bryan, S.J. Solar powered biohydrogen production requires specific localization of the hydrogenase (2014), Energy Environ. Sci., 7, 3791-3800 .
[Puggioni 2016] Puggioni, V.; Tempel, S.; Latifi, A. Distribution of hydrogenases in Cyanobacteria a phylum-wide genomic survey (2016), Front. Genet., 7, 223 .
[Cano 2014] Cano, M.; Volbeda, A.; Guedeney, G.; Aubert-Jousset, E.; Richaud, P.; Peltier, G.; Cournac, L. Improved oxygen tolerance of the Synechocystis sp. PCC 6803 bidirectional hydrogenase by site-directed mutagenesis of putative residues of the gas diffusion channel (2014), Int. J. Hydrogen Energy, 39, 16872-16884 .
[Gutekunst 2014] Gutekunst, K.; Chen, X.; Schreiber, K.; Kaspar, U.; Makam, S.; Appel, J. The bidirectional NiFe-hydrogenase in Synechocystis sp. PCC 6803 is reduced by flavodoxin and ferredoxin and is essential under mixotrophic, nitrate-limiting conditions (2014), J. Biol. Chem., 289, 1930-1937 .
[De Rosa 2015] De Rosa, E.; Checchetto, V.; Franchin, C.; Bergantino, E.; Berto, P.; Szabo, I.; Giacometti, G.M.; Arrigoni, G.; Costantini, P. [NiFe]-hydrogenase is essential for cyanobacterium Synechocystis sp. PCC 6803 aerobic growth in the dark (2015), Sci. Rep., 5, 12424 .
[Zorin 1996] Zorin, N.; Medina, M.; Pusheva, M.; Gogotov, I.; Cammack, R. Hydrogenase from the thermophilic bacterium Thermococcus stetteri Isolation and characterisation of EPR-detectable redox centres (1996), FEMS Microbiol. Lett., 142, 71-76 .